Directed causal relationships involving the abundance of Faecalibacterium prausnitzii structural variant 577_579, the LACTOSECAT pathway, and plasma proteins
Causal relationships between gut microbiome and hundreds of age-related traits: evidence of a replicable effect on ApoM protein levels. Federica Grosso, et al. Aging (Albany NY). 2025 Aug 31;17(8). PMC12422825, F4

Directed causal relationships involving the abundance of Faecalibacterium prausnitzii structural variant 577_579, the LACTOSECAT pathway, and plasma proteins. The figure illustrates the causal relationship between the abundance of Faecalibacterium prausnitzii structural variant 577_579 and LACTOSECAT pathway, between LACTOSECAT pathway and six plasma proteins and the one between Faecalibacterium prausnitzii and the same six plasma proteins. It also shows the lactose and galactose degradation I pathway (horizontal) along with the GalNAc degradation pathway (vertical), with annotated steps detailing the processes involved in GalNAc degradation, as described in Zhernakova et al. (2024). Created in BioRender. Sanna, S. (2025) https://BioRender.com/o9k1q5m. Abbreviations: ApoM: Apolipoprotein M; DHAP: glycerone phosphate; GalNAc: N-acetylgalactosamine; Gal6P: D-galactopyranose 6-phosphate; GalNAc6P: N-acetyl-D-glucosamine-6-phosphate; GalN6P: N-Acetylgalactosamine-6-phosphate; GAP: D-glyceraldehyde 3-phosphate; LACTOSECAT pathway: lactose and galactose degradation pathway; Lac6P: lactose 6’-phosphate; T6P: D-tagatofuranose-6-phosphate; TBP: D-tagatofuranose 1,6-biphosphate

Candidate Homo sapiens genes, from OCR of the figure and alias matching: PTS, GALP, TH, SIGLEC8, SIGLEC7, C7, SFTPD, TREM2, SERPINA3, CD3G
